Compound: Deoxyanisatin
KEGG compound C12076

Properties:
Formula: C15H20O7
Exact mass: 312.1209
Mol weight: 312.3151

Cross-references:
PubChem: 14227
ChEBI: 29573
NIKKAJI: J2.780.247H
